GABRB3 (gamma-aminobutyric acid type A receptor subunit beta3)
Homo sapiens, PhosphoSitePlus regulatory sites

Protein type: Channel, chloride; Channel, ligand-gated; Membrane protein, integral; Membrane protein, multi-pass; Transporter; Transporter, ion channel
UniProt: P28472

Modified sites with a known effect (2):
- S432 phosphorylation: KTHLRRRsSQLKIKI | domain Neur_chan_memb | function: receptor internalization, inhibited | process: apoptosis, inhibited | PMID 24513087
- S433 phosphorylation: THLRRRSsQLKIKIP | domain Neur_chan_memb | function: receptor internalization, inhibited | process: apoptosis, inhibited | PMID 24513087
